Relations of Homo sapiens DNTTIP1 in Comparative Toxicogenomics Database, through Pathway Commons

DNTTIP1 is affected by (-)-epigallocatechin 3-gallate [PMID 22079256]; 17beta-estradiol [PMID 18556351, 22217510]; FR900359 [PMID 37730182]; N(alpha)-methyl-L-tryptophan [PMID 31054353]; aflatoxin B1 [PMID 27153756]; all-trans-retinoic acid [PMID 33167477]; aristolochic acid A [PMID 33212167]; atrazine [PMID 22378314]; ivermectin [PMID 32959892]; lead(0) [PMID 28903495]; methyl methanesulfonate [PMID 23649840]; norethisterone acetate [PMID 22217510]; phenobarbital [PMID 19159669]; potassium chromate [PMID 22079256]; temozolomide [PMID 31758290].